Cancer cells obtain fatty acids (FAs) from de novo lipogenesis and exogenous uptake
Reprogramming of fatty acid metabolism in cancer. Nikos Koundouros, et al. Br J Cancer. 2020 Jan 7;122(1):4-22. PMC6964678, F2

Cancer cells obtain fatty acids (FAs) from de novo lipogenesis and exogenous uptake. The exogenous uptake of FAs from the surrounding microenvironment is facilitated by specialised transporters, including CD36, FATPs and FABPpm. FAs and their synthetic products can be subsequently stored as LDs, and used for NADPH and acetyl-CoA production through β-oxidation. In terms of carbon sources for de novo lipogenesis, cancer cells rely on glucose, glutamine and acetate to synthesise citrate. Palmitate is ultimately generated from citrate through the enzymatic activities of ACLY, ACC and FASN, and can subsequently be desaturated and elongated to form a diverse group of lipid species. An alternative pathway for palmitate desaturation exists, which generates sapienate through FADS2, instead of palmitoleate. Abbreviations: GLUT1, glucose transporter 1; MCT, monocarboxylate transporter; CD36, cluster of differentiation 36; FATPs, fatty acid transport proteins; FABPpm, fatty acid-binding protein; GLS, glutaminase; IDH1/2, isocitrate dehydrogenase; ACLY, ATP–citrate lyase; ACSS2, acyl-CoA synthetase short-chain family member 2; ACC, acetyl-CoA carboxylase; FASN, fatty acid synthase; MUFAs, monounsaturated fatty acids; PUFAs, polyunsaturated fatty acids; SCD, stearoyl-CoA desaturase-1; FADS2, fatty acid desaturase 2; ELOVLs, elongation of very long-chain fatty acid protein; PA, phosphatidic acid; TAG, triacylglycerol; DAG, diacylglycerol; PE, phosphatidylethanolamine; PG, phosphatidylglycerol; PS; phosphatidylserine.

Text mining of the figure suggests these Homo sapiens genes: FAS, CD36, ACSS2, ACLY, IDH1, IDH2, FADS2, SCD, GLS2
Text mining of the figure suggests these Mus musculus genes: Fas, Cd36, Acss2, Tag, Acly, Ps, Acc, Idh1, Idh2, Fads2, Gls2
